Organism: Photobacterium profundum SS9
Source: RegPrecise 3
Regulator type: Transcription factor
Regulation mode: repressor (activator)
Size: 8 genes in 6 operons
Method: comparative genomics reconstruction; positions are relative to the first gene's start codon

Regulated operons:
Operon fabA
  Site: CACTGATCCGAGTTGTT at -74 (score 3.3)
  fabA (PBPRA1773): 3-hydroxydecanoyl-[acyl-carrier-protein] dehydratase (EC 4.2.1.60)
Operon fadI-fadJ
  Site: TTGTGGTCTGACCTCTA at -91 (score 4.9)
  fadI (PBPRA0961): 3-ketoacyl-CoA thiolase (EC 2.3.1.16)
  fadJ (PBPRA0962): Enoyl-CoA hydratase (EC 4.2.1.17)
Operon fadL
  Site: AACTGGTCAGATTTGAT at -101 (score 5)
  fadL (PBPRA0958): Long-chain fatty acid transport protein
Operon fadH
  Site: TACTGGTCAGACCATAA at -36 (score 5.2)
  fadH (PBPRA2594): 2,4-dienoyl-CoA reductase [NADPH] (EC 1.3.1.34)
Operon fadE2
  Site: AAGTGGTAAGACCTCTT at -127 (score 5.3)
  fadE2 (PBPRA2915): Acyl-CoA dehydrogenase, short-chain specific (EC 1.3.99.2)
Operon fadB-fadA
  Site: AACAGGTCAAACCAGTT at -59 (score 5.5)
  fadB (PBPRA0064): Enoyl-CoA hydratase (EC 4.2.1.17)
  fadA (PBPRA0063): 3-ketoacyl-CoA thiolase (EC 2.3.1.16)

Regulon: FadR regulon
Biological process: Fatty acid degradation
Effector: Palmitoyl-CoA; Oleoyl-CoA
Regulator family: GntR/Others
Regulator locus tag: PBPRA2608
Regulog: FadR - Vibrionales
